PSTPIP1: innate immunity interactions
Curated in InnateDB. Organism: Homo sapiens.

MEFV physically interacts with PSTPIP1 (physical interaction; MEFV dna). two hybrid, PMID 14595024; coimmunoprecipitation, monocyte, peripheral blood, PMID 14595024; anti tag coimmunoprecipitation, embryonic kidney cell line, PMID 17964261